L-threonine biosynthesis in Clostridium botulinum (strain Okra / Type B1)

Class: Amino-acid biosynthesis

Sub-pathway: L-threonine from L-aspartate
Step 4 of 5: Homoserine kinase, gene thrB (CLD_2916), UniProt B1ILR0, EC 2.7.1.39
  L-homoserine + ATP = O-phospho-L-homoserine + ADP + H(+) [RHEA:13985]
  Location: Cytoplasm
  Function: Catalyzes the ATP-dependent phosphorylation of L-homoserine to L-homoserine phosphate.
  Evidence for the pathway: by sequence model
